Caption: The plant cell’s molecular response to NP exposure. Small and large nanoparticles infiltrate plant cells, triggering a process termed MAPK signaling, leading to reactive oxygen species (ROS) generation. Numerous genes have been identified as overexpressed in response to NPs, including metallothionein (MT), pathogenesis-related genes (PRs: PR1, PR2, and PR5), DNA mismatch repair (MMR) genes, proliferating cell nuclear antigen (PCNA), glutathione S-transferase (GSTU12), glutathione reductase (GR), and phytochelatin synthase (PCS1); specific microRNAs (miR395, miR397, miR398, and miR399); the light-harvesting complex II (LHCII) b gene; and various abiotic stress-related genes, including those involved in oxidative stress, salinity, water management, sulfur metabolism, glutathione (GSH) biosynthesis, metal toxicity detoxification, cell division (CycB), cell wall extension (NtLRX1), water transport (aquaporin gene NtPIP1), aquaporin gene (LeAqp2), plasma membrane intrinsic proteins (PIPs), tonoplast intrinsic proteins (TIPs), small and essential intrinsic proteins (SIPs), and tolerance to cadmium sulfide quantum dots (MYB-containing gene ELM2), as well as genes implicated in high chlorophyll photosynthesis. Additional genes associated with hormonal stimuli and plant defense systems [e.g., the ethylene signaling pathway, systemic acquired resistance to pathogens, and the auxin-regulated gene linked to organ size (ARGOS)] were downregulated after NP treatment. It diminishes the expression of genes associated with microbial infection defense, enhancing bacterial colonization and survival while decreasing self-protection against pathogens. Additional genes affected by NP exposure are glutathione synthetase (GS), 3′-phosphoadenosine 5′-phosphosulfate reductase (APR), sulfite reductase (SiR), cysteine synthetase (CS), glutamate-cysteine ligase (GCL), and ATP sulfurylase (ATPS). This figure was created using BioRender
Paper: Nanoparticles: a promising tool against environmental stress in plants. Xu Zhou, et al. Front Plant Sci. 2024;15(NA). PMC11808028, F1
Pathway figure: Plant cell’s molecular response to NP exposure
